MNXR105914: Amino Acid-Polyamine-Organocation (APC)

Reaction: L-asparagine [side 1] + L-lysine [side 2] = L-asparagine [side 2] + L-lysine [side 1]
Mass and charge balanced. Transport between compartments.
Compounds:
- L-asparagine (MNXM1107821; chebi:58048), C4H8N2O3, charge 0, SMILES NC(=O)C[C@H]([NH3+])C(=O)[O-]
- L-lysine (MNXM1364268; chebi:32551), C6H15N2O2, charge 1, SMILES [NH3+]CCCC[C@H]([NH3+])C(=O)[O-]
EC numbers: 2.A.3.8.15

The same reaction in each source database:
- BiGG r2003 (Amino Acid-Polyamine-Organocation (APC)): L-Lysine [cytosol] + L-Asparagine [extracellular] = L-Asparagine [cytosol] + L-Lysine [extracellular]
- VMH r2003: L-asparagine [cytosol] + L-lysine [extracellular] => L-asparagine [extracellular] + L-lysine [cytosol]
